MNXR101321: M4mpdol flippase

Reaction: (alpha-D-Mannosyl)4-beta-D-mannosyl-diacetylchitobiosyldiphosphodolichol, human uterine homolog [side 1] = (alpha-D-Mannosyl)4-beta-D-mannosyl-diacetylchitobiosyldiphosphodolichol, human uterine homolog [side 2]
Mass and charge balanced. Transport between compartments.

The same reaction in each source database:
- BiGG M4MPDOL_Uter (M4mpdol flippase): (alpha-D-Mannosyl)4-beta-D-mannosyl-diacetylchitobiosyldiphosphodolichol, human uterine homolog [endoplasmic reticulum] = (alpha-D-Mannosyl)4-beta-D-mannosyl-diacetylchitobiosyldiphosphodolichol, human uterine homolog [cytosol]
